MNXR158140: Heptosyltransferase II LPS core synthesis

Reaction: Heptosyl heptosyl kdo2 lipidA from pseudomonas (MNXM1093171) + ADP (MNXM40333) = Heptosyl kdo2 lipidA from pseudomonas (MNXM1093188) + ADP-L-glycero-beta-D-manno-heptose (MNXM1108522)
Not balanced or not checked.

The same reaction in each source database:
- BiGG HEPT2_kt (Heptosyltransferase II LPS core synthesis): ADP C10H12N5O10P2 + H+ + Heptosyl heptosyl kdo2 lipidA from pseudomonas = ADP-L-glycero-D-manno-heptose + Heptosyl kdo2 lipidA from pseudomonas
